Main signaling pathways supposed to be activated in MEC exposed to either E
Differential response of bovine mammary epithelial cells to Staphylococcus aureus or Escherichia coli agonists of the innate immune system. Florence B Gilbert, et al. Vet Res. 2013;44(1):40-40. PMC3686618, F6

Main signaling pathways supposed to be activated in MEC exposed to either E. coli crude LPS (a) or S. aureus culture supernatant (b). Crude LPS (a simplified substitute of outer membrane vesicles, omv) is sensed by both TLR2 and TLR4, which activates the NF-κB pathway by the MyD88-dependent pathway. In addition, the TRAM-TRIF-IRF3 pathway leads to the activation of genes that have an IRF-binding site in their promoter sequence. S. aureus culture supernatant (SaS) is sensed by TLR2 and other unidentified receptors that activate the NF-κB and AP-1 pathways. As a result, E. coli stimulation induces a higher number of genes (IFN-stimulated genes) than does S. aureus stimulation. This is exemplified by the overexpression of a panel of chemokine genes that have the potential to recruit a greater variety of leukocytes (see text). LTA: lipoteichoic acid; MyD88: myeloid differentiation primary-response gene 88; TRIF: TIR-domain-containing adaptor protein inducing IFN-β; TRAM: TRIF related adaptor molecule; IFR3: IFN regulatory factor 3; IRFBS: IRF-binding site; JNK: Janus kinase; AP-1: activator protein 1, composed of the Jun and Fos proteins.

Text mining of the figure suggests these Homo sapiens genes: LTA, TLR2, TLR4, MYD88, IRF3, CXCL10, CCL20, CXCL8
